MNXR154326: Acyl-CoA: diacylglycerol acyltransferase (16:0/16:0/16:0)

Reaction: Triacylglycerol (16:0/16:0/16:0) (MNXM1094173) + CoA (MNXM727276) = hexadecanoyl-CoA (MNXM1106160) + 1,2-dihexadecanoyl-sn-glycerol (MNXM3132)
Not balanced or not checked.

The same reaction in each source database:
- BiGG ACOADAGAT_PALM_PALM_PALM_c (Acyl-CoA: diacylglycerol acyltransferase (16:0/16:0/16:0)): Coenzyme A + Triacylglycerol (16:0/16:0/16:0) = 1,2-Diacyl-sn-glycerol (dihexadecanoyl, n-C16:0) + Palmitoyl-CoA (n-C16:0CoA)
